usp19 (ZFIN:ZDB-GENE-030131-3055)
GO-CAM causal activity model. Organism: Danio rerio.

Annotated activities:
- usp19 acts causally upstream of or within central nervous system morphogenesis [mutant phenotype: PMID 20040115]